Reaction: NAD+ + Coenzyme A + alpha-Ketovaline <-> NADH + H+ + CO2 + 2-Methylpropanoyl-CoA (SABIO-RK)

Bos taurus: dihydrolipoyllysine-residue (2-methylpropanoyl)transferase (EC 1.2.4.4 2.3.1.168), BCKDHA (P11178), BCKDHB (P21839), DBT (P11181), BCKDHA (P11178). Source: Purification and characterization of branched chain alpha-keto acid dehydrogenase complex of bovine kidney (PMID 283398).
  alpha-Ketovaline + NAD+ + Coenzyme A => CO2 + NADH + 2-Methylpropanoyl-CoA + H+; tissue kidney; cofactor Thiamine diphosphate; pH 7.4, 30 °C; concentration(Coenzyme A) 0.00013 M, concentration(alpha-Ketovaline) 0 to 0.002 M, Km(alpha-Ketovaline) 4e-05 M, concentration(NAD+) 0.0025 M, concentration(Thiamine diphosphate) 0.0002 M
Homo sapiens: 2-oxoisovalerate dehydrogenase (acylating) (EC 1.2.1.25), BCKDHA (P12694), BCKDHB (P21953), BCKDHA (P12694). Source: Cross-talk between thiamin diphosphate binding and phosphorylation loop conformation in human branched-chain alpha-keto acid decarboxylase/dehydrogenase (PMID 15166214).
  alpha-Ketovaline + Coenzyme A + NAD+ => CO2 + 2-Methylpropanoyl-CoA + NADH; cofactor Thiamine diphosphate
  NAD+ + alpha-Ketovaline + Coenzyme A => 2-Methylpropanoyl-CoA + CO2 + NADH; cofactor Thiamine diphosphate
  Coenzyme A + NAD+ + alpha-Ketovaline => NADH + 2-Methylpropanoyl-CoA + CO2; cofactor Thiamine diphosphate
  Coenzyme A + alpha-Ketovaline + NAD+ => CO2 + NADH + 2-Methylpropanoyl-CoA; cofactor Thiamine diphosphate
  NAD+ + alpha-Ketovaline + Coenzyme A => CO2 + NADH + 2-Methylpropanoyl-CoA; cofactor Thiamine diphosphate
  alpha-Ketovaline + Coenzyme A + NAD+ => NADH + CO2 + 2-Methylpropanoyl-CoA; cofactor Thiamine diphosphate
  alpha-Ketovaline + NAD+ + Coenzyme A => NADH + CO2 + 2-Methylpropanoyl-CoA; cofactor Thiamine diphosphate
  values for wildtype, pH 7.5, 30.0 °C: Km(alpha-Ketovaline) 5.03e-05 M, Km(Thiamine diphosphate) 6.3e-07 M, kcat(alpha-Ketovaline) 3.133 s^-1, kcat(Thiamine diphosphate) 3.167 s^-1, kcat/Km(alpha-Ketovaline) 6.233e+04 M^-1 s^-1, kcat/Km(Thiamine diphosphate) 5.033e+06 M^-1 s^-1
  values for mutant D295A-alpha, pH 7.5, 30.0 °C: Km(alpha-Ketovaline) 5.09e-05 M, Km(Thiamine diphosphate) 1.51e-05 M, kcat(alpha-Ketovaline) 0.7717 s^-1, kcat(Thiamine diphosphate) 0.7683 s^-1, kcat/Km(alpha-Ketovaline) 1.517e+04 M^-1 s^-1, kcat/Km(Thiamine diphosphate) 5.167e+04 M^-1 s^-1
  values for mutant Y300A-alpha, pH 7.5, 30.0 °C: Km(alpha-Ketovaline) 0.00014 M, Km(Thiamine diphosphate) 2.64e-05 M, kcat(alpha-Ketovaline) 0.4467 s^-1, kcat(Thiamine diphosphate) 0.4617 s^-1, kcat/Km(alpha-Ketovaline) 3167 M^-1 s^-1, kcat/Km(Thiamine diphosphate) 1.667e+04 M^-1 s^-1
  values for mutant Y300F-alpha, pH 7.5, 30.0 °C: Km(alpha-Ketovaline) 0.00039 M, Km(Thiamine diphosphate) 1.85e-05 M, kcat(alpha-Ketovaline) 1.5 s^-1, kcat(Thiamine diphosphate) 1.427 s^-1, kcat/Km(alpha-Ketovaline) 3833 M^-1 s^-1, kcat/Km(Thiamine diphosphate) 7.667e+04 M^-1 s^-1
  values for mutant R301A-alpha, pH 7.5, 30.0 °C: Km(alpha-Ketovaline) 0.000255 M, Km(Thiamine diphosphate) 2.62e-05 M, kcat(alpha-Ketovaline) 0.8233 s^-1, kcat(Thiamine diphosphate) 0.845 s^-1, kcat/Km(alpha-Ketovaline) 3167 M^-1 s^-1, kcat/Km(Thiamine diphosphate) 3.167e+04 M^-1 s^-1
Homo sapiens: 2-oxoisovalerate dehydrogenase (acylating) (EC 1.2.1.25), BCKDHA (P12694), BCKDHB (P21953), BCKDHB (P21953). Source: Cross-talk between thiamin diphosphate binding and phosphorylation loop conformation in human branched-chain alpha-keto acid decarboxylase/dehydrogenase (PMID 15166214).
  Coenzyme A + NAD+ + alpha-Ketovaline => 2-Methylpropanoyl-CoA + CO2 + NADH; cofactor Thiamine diphosphate; pH 7.5, 30 °C; kcat/Km(alpha-Ketovaline) 6.233e+04 M^-1 s^-1, Km(alpha-Ketovaline) 5.03e-05 ± 1.2e-06 M, concentration(NAD+) 0.0025 M, kcat 3.133 ± 0.15 s^-1, concentration(Thiamine diphosphate) 0.001 M, concentration(Coenzyme A) 0.00026 M, concentration(alpha-Ketovaline) 4e-07 to 0.016 M
  Coenzyme A + NAD+ + alpha-Ketovaline => 2-Methylpropanoyl-CoA + CO2 + NADH; cofactor Thiamine diphosphate
Homo sapiens: 3-methyl-2-oxobutanoate dehydrogenase (2-methylpropanoyl-transferring) (EC 1.2.4.4), BCKDHB (P21953). Source: Molecular mechanism for regulation of the human mitochondrial branched-chain alpha-ketoacid dehydrogenase complex by phosphorylation (PMID 15576032).
  Coenzyme A + alpha-Ketovaline + NAD+ => H+ + CO2 + 2-Methylpropanoyl-CoA + NADH; cofactor Thiamine diphosphate; rate law Michaelis-Menten; pH 7.5, 30 °C; concentration(NAD+) 0.003 M, concentration(Thiamine diphosphate) 0.002 M, concentration(Coenzyme A) 0.0004 M, kcat/Km(alpha-Ketovaline) 6.667e+04 M^-1 s^-1, concentration(alpha-Ketovaline) 0 to 0.004 M, Km(alpha-Ketovaline) 4.8e-05 ± 2e-06 M, kcat 3.3 ± 0.15 s^-1
  NAD+ + Coenzyme A + alpha-Ketovaline => NADH + H+ + 2-Methylpropanoyl-CoA + CO2; cofactor Thiamine diphosphate
  alpha-Ketovaline + NAD+ + Coenzyme A => NADH + 2-Methylpropanoyl-CoA + H+ + CO2; cofactor Thiamine diphosphate
  alpha-Ketovaline + NAD+ + Coenzyme A => NADH + CO2 + 2-Methylpropanoyl-CoA + H+; cofactor Thiamine diphosphate
Homo sapiens: dihydrolipoyl dehydrogenase (EC 1.2.4.4 2.3.1.168 1.8.1.4).
  alpha-Ketovaline + NAD+ + Coenzyme A => H+ + CO2 + 2-Methylpropanoyl-CoA + NADH; rate law Michaelis-Menten; pH 7.2, 37 °C; concentration(NAD+) 0.001 M, concentration(Thiamine diphosphate) 0.0002 M, Vmax 1.433e-05 mol s^-1 g^-1, concentration(Coenzyme A) 0.0002 M, Vmax/Km(alpha-Ketovaline) 0.8583 l g^-1 s^-1, Km(alpha-Ketovaline) 1.67e-05 M, Km(NAD+) 4.7e-05 M, Km(Coenzyme A) 2.5e-05 M
Homo sapiens: [3-methyl-2-oxobutanoate dehydrogenase (acetyl-transferring)] kinase (EC 2.7.11.4). Source: Roles of His291-alpha and His146-beta' in the reductive acylation reaction catalyzed by human branched-chain alpha-ketoacid dehydrogenase: refined phosphorylation loop structure in the active site (PMID 12902323).
  Coenzyme A + alpha-Ketovaline + NAD+ => 2-Methylpropanoyl-CoA + CO2 + NADH; cofactor Thiamine diphosphate; Km(alpha-Ketovaline) 5.9e-05 ± 4e-06 M, kcat/Km(alpha-Ketovaline) 1.46e+08 ± 1.4e+07 M^-1 s^-1, concentration(alpha-Ketovaline) 0.0001 M, kcat 8.65 ± 0.15 s^-1
  Coenzyme A + NAD+ + alpha-Ketovaline => NADH + 2-Methylpropanoyl-CoA + CO2; cofactor Thiamine diphosphate
  Coenzyme A + NAD+ + alpha-Ketovaline => 2-Methylpropanoyl-CoA + NADH + CO2; cofactor Thiamine diphosphate
  alpha-Ketovaline + Coenzyme A + NAD+ => NADH + 2-Methylpropanoyl-CoA + CO2; cofactor Thiamine diphosphate; kcat 6.38 ± 0.95 s^-1, Km(Thiamine diphosphate) 5.5e-07 ± 6e-07 M, Kd(Thiamine diphosphate) 1.52e-06 ± 1e-08 M, concentration(alpha-Ketovaline) 0.0001 M, kcat/Km(Thiamine diphosphate) 1.16e+10 ± 3.34e+08 M^-1 s^-1
  alpha-Ketovaline + Coenzyme A + NAD+ => 2-Methylpropanoyl-CoA + NADH + CO2; cofactor Thiamine diphosphate
  Coenzyme A + NAD+ + alpha-Ketovaline => CO2 + 2-Methylpropanoyl-CoA + NADH; cofactor Thiamine diphosphate
  alpha-Ketovaline + NAD+ + Coenzyme A => CO2 + NADH + 2-Methylpropanoyl-CoA; cofactor Thiamine diphosphate
Oryctolagus cuniculus: dihydrolipoyllysine-residue (2-methylpropanoyl)transferase (EC 1.2.4.4 2.3.1.168). Source: Isolation of rabbit liver branched chain alpha-ketoacid dehydrogenase and regulation by phosphorylation (PMID 7142221).
  alpha-Ketovaline + Coenzyme A + NAD+ => H+ + NADH + 2-Methylpropanoyl-CoA + CO2; tissue liver; cofactor Thiamine diphosphate; rate law Michaelis-Menten; pH 7.5, 30 °C; Km(alpha-Ketovaline) 2.8e-05 ± 4e-06 M, concentration(Thiamine diphosphate) 0.0004 M, concentration(alpha-Ketovaline) 0 to 0.0002 M, concentration(Coenzyme A) 0.0004 M, Vmax 5.533e-05 ± 2.5e-06 mol s^-1 g^-1, concentration(NAD+) 0.001 M
Rattus norvegicus: 3-methyl-2-oxobutanoate dehydrogenase (2-methylpropanoyl-transferring) (EC 1.2.4.4), Bckdha (P11960), Bckdhb (P35738). Source: Roles of amino acid residues surrounding phosphorylation site 1 of branched-chain alpha-ketoacid dehydrogenase (BCKDH) in catalysis and phosphorylation site recognition by BCKDH kinase (PMID 8537366).
  Coenzyme A + alpha-Ketovaline + NAD+ => 2-Methylpropanoyl-CoA + CO2 + H+ + NADH; cofactor Thiamine diphosphate; rate law Michaelis-Menten; recombinant; Km(alpha-Ketovaline) 5.6e-05 ± 1.7e-05 M, Vmax 8.833e-05 ± 1.333e-05 mol s^-1 g^-1, kcat/Km(alpha-Ketovaline) 2.5e+05 ± 8e+04 M^-1 s^-1
  alpha-Ketovaline + NAD+ + Coenzyme A => 2-Methylpropanoyl-CoA + H+ + CO2 + NADH; cofactor Thiamine diphosphate; kcat/Km(alpha-Ketovaline) 2.5e+05 ± 8e+04 M^-1 s^-1, Vmax 9.667e-05 ± 1.667e-05 mol s^-1 g^-1, Km(alpha-Ketovaline) 6.2e-05 ± 2e-05 M
  Coenzyme A + NAD+ + alpha-Ketovaline => CO2 + NADH + H+ + 2-Methylpropanoyl-CoA; cofactor Thiamine diphosphate; Km(alpha-Ketovaline) 5.9e-05 ± 1.5e-05 M, kcat/Km(alpha-Ketovaline) 2.6e+05 ± 6e+04 M^-1 s^-1, Vmax 9.5e-05 ± 1.333e-05 mol s^-1 g^-1
  Coenzyme A + NAD+ + alpha-Ketovaline => H+ + CO2 + 2-Methylpropanoyl-CoA + NADH; cofactor Thiamine diphosphate; Km(alpha-Ketovaline) 6.2e-05 ± 1.4e-05 M, Vmax 9.833e-05 ± 1.5e-05 mol s^-1 g^-1, kcat/Km(alpha-Ketovaline) 2.5e+05 ± 6e+04 M^-1 s^-1
  alpha-Ketovaline + Coenzyme A + NAD+ => H+ + NADH + CO2 + 2-Methylpropanoyl-CoA; cofactor Thiamine diphosphate; kcat/Km(alpha-Ketovaline) 2.7e+04 ± 3000 M^-1 s^-1, Vmax 9.5e-05 ± 1.5e-05 mol s^-1 g^-1, Km(alpha-Ketovaline) 0.000568 ± 3.8e-05 M
  Coenzyme A + NAD+ + alpha-Ketovaline => CO2 + 2-Methylpropanoyl-CoA + NADH + H+; cofactor Thiamine diphosphate; Km(alpha-Ketovaline) 5.8e-05 ± 1.5e-05 M, kcat/Km(alpha-Ketovaline) 2.6e+05 ± 7e+04 M^-1 s^-1, Vmax 9.333e-05 ± 1.333e-05 mol s^-1 g^-1
  Coenzyme A + alpha-Ketovaline + NAD+ => NADH + H+ + 2-Methylpropanoyl-CoA + CO2; cofactor Thiamine diphosphate; Km(alpha-Ketovaline) 6.4e-05 ± 2e-05 M, Vmax 0.0001 ± 1.667e-05 mol s^-1 g^-1, kcat/Km(alpha-Ketovaline) 2.5e+05 ± 8e+04 M^-1 s^-1
  alpha-Ketovaline + NAD+ + Coenzyme A => H+ + 2-Methylpropanoyl-CoA + NADH + CO2; cofactor Thiamine diphosphate; Vmax 9.5e-05 ± 1.833e-05 mol s^-1 g^-1, Km(alpha-Ketovaline) 5.6e-05 ± 1.3e-05 M, kcat/Km(alpha-Ketovaline) 2.7e+05 ± 6e+04 M^-1 s^-1
  alpha-Ketovaline + Coenzyme A + NAD+ => 2-Methylpropanoyl-CoA + NADH + CO2 + H+; cofactor Thiamine diphosphate; Vmax 9.167e-05 ± 1.5e-05 mol s^-1 g^-1, Km(alpha-Ketovaline) 5.9e-05 ± 1.6e-05 M, kcat/Km(alpha-Ketovaline) 2.5e+05 ± 7e+04 M^-1 s^-1
  alpha-Ketovaline + Coenzyme A + NAD+ => H+ + CO2 + NADH + 2-Methylpropanoyl-CoA; cofactor Thiamine diphosphate; rate law Michaelis-Menten; recombinant; Vmax 8.833e-05 ± 1.333e-05 mol s^-1 g^-1, Km(Thiamine diphosphate) 1.4e-06 ± 2e-07 M, kcat/Km(Thiamine diphosphate) 1e+07 ± 1.4e+06 M^-1 s^-1
  Coenzyme A + alpha-Ketovaline + NAD+ => CO2 + 2-Methylpropanoyl-CoA + NADH + H+; cofactor Thiamine diphosphate; kcat/Km(Thiamine diphosphate) 9.6e+06 ± 1.2e+06 M^-1 s^-1, Km(Thiamine diphosphate) 1.6e-06 ± 2e-07 M, Vmax 9.667e-05 ± 1.667e-05 mol s^-1 g^-1
  Coenzyme A + alpha-Ketovaline + NAD+ => 2-Methylpropanoyl-CoA + CO2 + NADH + H+; cofactor Thiamine diphosphate; Km(Thiamine diphosphate) 1.6e-06 ± 3e-07 M, kcat/Km(Thiamine diphosphate) 9.5e+06 ± 1.8e+06 M^-1 s^-1, Vmax 9.5e-05 ± 1.333e-05 mol s^-1 g^-1
  Coenzyme A + NAD+ + alpha-Ketovaline => NADH + CO2 + 2-Methylpropanoyl-CoA + H+; cofactor Thiamine diphosphate; kcat/Km(Thiamine diphosphate) 9.2e+06 ± 1.1e+06 M^-1 s^-1, Vmax 9.833e-05 ± 1.5e-05 mol s^-1 g^-1, Km(Thiamine diphosphate) 1.7e-06 ± 2e-07 M
  NAD+ + alpha-Ketovaline + Coenzyme A => NADH + CO2 + H+ + 2-Methylpropanoyl-CoA; cofactor Thiamine diphosphate; kcat/Km(Thiamine diphosphate) 8.4e+06 ± 1.3e+06 M^-1 s^-1, Km(Thiamine diphosphate) 1.8e-06 ± 3e-07 M, Vmax 9.5e-05 ± 1.5e-05 mol s^-1 g^-1
  alpha-Ketovaline + Coenzyme A + NAD+ => NADH + 2-Methylpropanoyl-CoA + CO2 + H+; cofactor Thiamine diphosphate; Vmax 9.333e-05 ± 1.333e-05 mol s^-1 g^-1, kcat/Km(Thiamine diphosphate) 9.9e+06 ± 1.2e+06 M^-1 s^-1, Km(Thiamine diphosphate) 1.5e-06 ± 2e-07 M
  Coenzyme A + alpha-Ketovaline + NAD+ => H+ + 2-Methylpropanoyl-CoA + NADH + CO2; cofactor Thiamine diphosphate; Km(Thiamine diphosphate) 1.6e-06 ± 3e-07 M, kcat/Km(Thiamine diphosphate) 1e+07 ± 1.6e+06 M^-1 s^-1, Vmax 0.0001 ± 1.667e-05 mol s^-1 g^-1
  Coenzyme A + alpha-Ketovaline + NAD+ => NADH + H+ + 2-Methylpropanoyl-CoA + CO2; cofactor Thiamine diphosphate; Km(Thiamine diphosphate) 1.4e-06 ± 3e-07 M, kcat/Km(Thiamine diphosphate) 1.08e+07 ± 1.9e+06 M^-1 s^-1, Vmax 9.5e-05 ± 1.833e-05 mol s^-1 g^-1
  NAD+ + alpha-Ketovaline + Coenzyme A => NADH + CO2 + H+ + 2-Methylpropanoyl-CoA; cofactor Thiamine diphosphate; Km(Thiamine diphosphate) 1.5e-06 ± 3e-07 M, Vmax 9.167e-05 ± 1.5e-05 mol s^-1 g^-1, kcat/Km(Thiamine diphosphate) 9.8e+06 ± 1.8e+06 M^-1 s^-1
Rattus norvegicus: 3-methyl-2-oxobutanoate dehydrogenase (2-methylpropanoyl-transferring) (EC 1.2.4.4), Bckdha (P11960), Bckdhb (P35738), Bckdha (P11960). Source: Site-directed mutagenesis of phosphorylation sites of the branched chain alpha-ketoacid dehydrogenase complex (PMID 8034607).
  Coenzyme A + NAD+ + alpha-Ketovaline => H+ + CO2 + NADH + 2-Methylpropanoyl-CoA; recombinant; Km(alpha-Ketovaline) 4.5e-05 ± 1.3e-05 M, Vmax 9e-05 ± 1.167e-05 mol s^-1 g^-1
  Coenzyme A + alpha-Ketovaline + NAD+ => H+ + 2-Methylpropanoyl-CoA + NADH + CO2; Km(alpha-Ketoisovalerate) 5.6e-05 ± 9e-06 M, Vmax 8.667e-05 ± 3.333e-06 mol s^-1 g^-1
Rattus norvegicus: 3-methyl-2-oxobutanoate dehydrogenase (2-methylpropanoyl-transferring) (EC 1.2.4.4), Bckdha (P11960), Bckdhb (P35738), Bckdhb (P35738). Source: Site-directed mutagenesis of phosphorylation sites of the branched chain alpha-ketoacid dehydrogenase complex (PMID 8034607).
  Coenzyme A + NAD+ + alpha-Ketovaline => 2-Methylpropanoyl-CoA + CO2 + NADH + H+; Vmax 9.667e-05 ± 1.167e-05 mol s^-1 g^-1, Km(alpha-Ketoisovalerate) 5.8e-05 ± 1.5e-05 M
Rattus norvegicus: dihydrolipoyllysine-residue (2-methylpropanoyl)transferase (EC 1.2.4.4 2.3.1.168).
  NAD+ + Coenzyme A + alpha-Ketovaline => CO2 + NADH + 2-Methylpropanoyl-CoA + H+; pH 7.5, 30 °C; Km(Thiamine diphosphate) 1.2e-06 ± 1.4e-07 M, concentration(alpha-Ketovaline) 0.00015 M, concentration(NAD+) 0.001 M, concentration(Thiamine diphosphate) 6e-08 to 3.33e-05 M, concentration(unknown compound) 1.667e-07 to 6.667e-07 katal l^-1, concentration(Mg2+) 0.0018 M, concentration(Coenzyme A) 0.0004 M
Rattus norvegicus: dihydrolipoyllysine-residue (2-methylpropanoyl)transferase (EC 1.2.4.4 2.3.1.168), Bckdha (P11960), Bckdhb (P35738). Source: Branched chain 2-oxo-acid dehydrogenase complex of rat liver (PMID 658436).
  Coenzyme A + NAD+ + alpha-Ketovaline => NADH + CO2 + H+ + 2-Methylpropanoyl-CoA; tissue liver; activated by Mg2+; cofactor Thiamine diphosphate; rate law Michaelis-Menten; pH 7.5, 30 °C; concentration(Coenzyme A) 0.0004 M, concentration(NAD+) 0.001 M, concentration(unknown compound) 1.667e-07 to 6.667e-07 katal l^-1, concentration(Thiamine diphosphate) 0.0004 M, Km(alpha-Ketovaline) 1.3e-05 ± 3.2e-06 M, Vmax 3.9e-10 ± 2.333e-11 mol/s, concentration(Mg2+) 0.0018 M, concentration(alpha-Ketovaline) 1e-05 to 0.0002 M
  NAD+ + alpha-Ketovaline + Coenzyme A => H+ + CO2 + NADH + 2-Methylpropanoyl-CoA; tissue liver; activated by Mg2+; cofactor Thiamine diphosphate; rate law Competitive product inhibition; pH 7.5, 30 °C; concentration(alpha-Ketovaline) 0.00015 M, concentration(unknown compound) 1.667e-07 to 6.667e-07 katal l^-1, concentration(Coenzyme A) 0.00018 M, concentration(Mg2+) 0.0018 M, Km(NAD+) 3.95e-05 ± 3.1e-06 M, concentration(NAD+) 2.5e-05 to 0.00062 M, concentration(Thiamine diphosphate) 0.0004 M, Ki(NADH) 1.77e-05 ± 4.5e-06 M, concentration(NADH) 0 to 8.4e-06 M
  Coenzyme A + alpha-Ketovaline + NAD+ => NADH + CO2 + H+ + 2-Methylpropanoyl-CoA; tissue liver; activated by Mg2+; inhibited by 3-Methylbutanoyl-CoA; cofactor Thiamine diphosphate; rate law Competitive inhibition; pH 7.5, 30 °C; Km(Coenzyme A) 1.06e-05 ± 1.1e-06 M, Ki(3-Methylbutanoyl-CoA) 8.2e-06 ± 1e-06 M, concentration(alpha-Ketovaline) 0.00015 M, concentration(Mg2+) 0.0018 M, concentration(unknown compound) 1.667e-07 to 6.667e-07 katal l^-1, concentration(3-Methylbutanoyl-CoA) 0 to 8.28e-05 M, concentration(NAD+) 0.001 M, concentration(Thiamine diphosphate) 0.0004 M, concentration(Coenzyme A) 5.5e-06 to 0.000425 M
Rattus norvegicus: dihydrolipoyl dehydrogenase (EC 1.2.4.4 2.3.1.168 1.8.1.4), Bckdha (P11960), Bckdhb (P35738), Dbt (Q99PU6), Dld (Q6P6R2), Bckdha (P11960). Source: Purification, resolution, and reconstitution of rat liver branched-chain alpha-keto acid dehydrogenase complex (PMID 3571202).
  NAD+ + alpha-Ketovaline + Coenzyme A => 2-Methylpropanoyl-CoA + NADH + H+ + CO2; tissue liver; cofactor Thiamine diphosphate; rate law Michaelis-Menten; pH 7.2, 37 °C; Vmax 4.167e-05 katal g^-1, concentration(unknown compound) 0.0038 mg/ml, concentration(NAD+) 0.001 M, concentration(unknown compound) 8.334e-05 katal l^-1, concentration(unknown compound) 0.0012 mg/ml, concentration(alpha-Ketovaline) 0 to 0.0001 M, concentration(Coenzyme A) 0.0002 M, concentration(Thiamine diphosphate) 0.0002 M, Km(alpha-Ketovaline) 1.1e-05 M
  Coenzyme A + alpha-Ketovaline + NAD+ => H+ + NADH + CO2 + 2-Methylpropanoyl-CoA; tissue liver; inhibited by 4-Methyl-2-oxopentanoate; cofactor Thiamine diphosphate; rate law Competitive inhibition; pH 7.2, 37 °C; Ki(4-Methyl-2-oxopentanoate) 1.2e-05 M, concentration(unknown compound) 0.0006 mg/ml, concentration(Thiamine diphosphate) 0.0002 M, concentration(alpha-Ketovaline) 2e-06 to 2e-05 M, concentration(Coenzyme A) 0.0002 M, concentration(NAD+) 0.001 M, concentration(unknown compound) 8.334e-05 katal l^-1, concentration(4-Methyl-2-oxopentanoate) 0 to 0.0001 M, concentration(unknown compound) 0.0012 mg/ml
  Coenzyme A + alpha-Ketovaline + NAD+ => H+ + CO2 + NADH + 2-Methylpropanoyl-CoA; tissue liver; inhibited by 3-Methyl-2-oxopentanoate; cofactor Thiamine diphosphate; rate law Competitive inhibition; pH 7.2, 37 °C; concentration(3-Methyl-2-oxopentanoate) 0 to 0.0001 M, concentration(alpha-Ketovaline) 2e-06 to 2e-05 M, concentration(unknown compound) 0.0012 mg/ml, Ki(3-Methyl-2-oxopentanoate) 1.7e-05 M, concentration(NAD+) 0.001 M, concentration(Coenzyme A) 0.0002 M, concentration(unknown compound) 0.0006 mg/ml, concentration(Thiamine diphosphate) 0.0002 M, concentration(unknown compound) 8.334e-05 katal l^-1